# Histamine receptor H2 antagonist
KEGG drug group DG01481

## Class
Gastrointestinal agent
DG01975  Agents for peptic ulcer

## Members
Cimetidine
D00295  Cimetidine (JP18/USP/INN)  <JP/US>
D03503  Cimetidine hydrochloride (USP)  <US>
Ranitidine
D00422  Ranitidine (USAN/INN)
D00673  Ranitidine hydrochloride (JP18/USP)  <US>
D05699  Ranitidine bismuth citrate (USAN)
D00318  Famotidine (JP18/USP/INN)  <JP/US>
D00440  Nizatidine (JP18/USP/INN)  <JP/US>
D07072  Niperotidine (INN)
Roxatidine
D08494  Roxatidine (INN)
D01467  Roxatidine acetate hydrochloride (JP18/USAN)  <JP>
D08495  Roxatidine acetate (BAN)
D01131  Lafutidine (JP18/INN)  <JP>
Oxmetidine
D05306  Oxmetidine hydrochloride (USAN)
D05307  Oxmetidine mesylate (USAN)
D01193  Osutidine (JAN/INN)
D01698  Dalcotidine (JAN/INN)
D01861  Pibutidine hydrochloride (JAN)
D03889  Donetidine (USAN)
D04098  Etintidine hydrochloride (USAN)
D04494  Icotidine (USAN)
D04680  Lavoltidine succinate (USAN)
D04794  Lupitidine hydrochloride (USAN)
D05004  Metiamide (USAN/INN)
D05939  Sufotidine (USAN/INN)
D06157  Tiotidine (USAN/INN)
D06355  Zaltidine hydrochloride (USAN)

## Comment
ATC code: A02BA
